Text mining of the figure suggests these Homo sapiens genes: TG, GRB2, IRS1, PDK1, MTOR, GSK3B

Caption: Interaction between insulin signaling, inflammation, and oxidative stress in cellular metabolism. Insulin binding to its receptor activates IRS-1, PI3K, and Akt pathways, promoting GLUT4 translocation for glucose uptake and glycogen storage. Simultaneously, TNF-α signaling through its receptor triggers proinflammatory cascades via NF-κB and JNK1, which inhibit IRS-1 activity through serine/threonine phosphorylation. Elevated levels of FFAs stimulate the DG-mediated activation of PKC, further disrupting insulin signaling. Additionally, TNF-α enhances ROS production and NF-κB activation, leading to increased transcription of inflammatory cytokines (TNF-α, IL-1β, IL-6, MCP-1). This crosstalk between insulin resistance, inflammation, and oxidative stress contributes to metabolic dysfunction and impaired glucose homeostasis. Solid arrows: indicates activation or conversion step in the signaling pathway. Dotted lines: indicates inhibitory effect. GLUT4: glucose transporter 4; IRS-1: insulin receptor substrate-1; PI3K: phosphoinositide 3-kinase; TNF-α: tumor necrosis factor alpha; NF-κB: nuclear factor kappa B; JNK1: c-Jun N-terminal kinase 1; FFAs: free fatty acids; DG: diacylglycerol; PKC: protein kinase C; ROS: reactive oxygen species; IL-1 β: interleukin-1β; IL-6: interleukin-6; MCP-1
Paper: Peripheral Inflammation and Insulin Resistance: Their Impact on Blood–Brain Barrier Integrity and Glia Activation in Alzheimer’s Disease. Teresa Ponce-Lopez, et al. Int J Mol Sci. 2025 May;26(9). PMC12072112, F2
Pathway figure: Interaction between insulin signaling, inflammation, and oxidative stress in cellular metabolism
